Category: Lobar Holoprosencephaly
Organism: Homo sapiens
Source: DisGeNet, disease

Members (16):
1. CDON, CRIPTO, DISP1, DLL1, FGF8, FGFR1, FOXH1, GAS1, GLI2, NODAL, PTCH1, SHH, SIX3, TGIF1, TWSG1, ZIC2